Automatic matches of the figure's words to Homo sapiens gene names (unchecked): TLR4, TIRAP, MYD88, TRAF6, IRF3

Caption: Two pathways are involved referring as TLR4-MyD88 pathway and TLR4-TRIF pathway. Upon binding to endogenous activators (e.g., oxidized phospholipids, high mobility group box1, fragmented hyaluronan, heat shock proteins), the adaptor molecule MyD88, which is associated with TIRAP, is recruited to the TLR4 complex. Binding of MyD88 promotes association with IRAKs and TRAF6. The complex IRAKs/TRAF6 dissociates from the receptor and then interacts with another complex,TAK1. TAK1 results in phosphorylation and degradation of IκBα, consequent release of NF-κB, translocation of NF-κB into the nucleus, and transcription of pro-inflammatory genes inducing cytokine production. In the meantime, TAK1 also leads to activation of MAPK such as ERK that activates AP-1 transcription factor, which induces the transcription of inflammatory cytokines. In addition to MyD88, other adaptor proteins such as TRIF, which is associated with TRAM, mediate induction of IRF3, which in turn phosphorylates IκBα, leading to release of NF-κB to the nucleus. Unregulated proinflammatory cytokines may predispose VILI. TLR4 = Toll/interleukin-1 like receptor 4; MyD88 = myeloid differentiation factor 88; TIRAP = Toll/Interleukin-1 receptor (TIR)-domain-containing adaptor protein; TRIF = Toll/Interleukin-1 receptor-domain containing adaptor-inducing interferon-beta; TRAM = TRIF-related adaptor molecule; RIP1 = receptor interacting protein-1; IRAKs = interleukin (IL)-1 receptor-associated kinases; IRF3 = interferon regulatory factor 3; TRAF6 = tumor necrosis factor receptor associated factor 6; TAK1 = transforming growth factor activated kinase 1; MAPK = mitogen-activated protein kinases; ERK = extracellular signal-regulated kinases; AP1 = activator protein 1; IκBα = inhibitor of κB alpha; VILI = ventilator-induced lung injury.
Paper: Toll-Like Receptor 4-Myeloid Differentiation Factor 88 Signaling Contributes to Ventilator-induced Lung Injury in Mice. Huihua Li, et al. Anesthesiology. ;113(3):619-629. PMC3726314, F6
Pathway figure: Toll-Like Receptor 4-Myeloid Differentiation Factor 88 Signaling Contributes to Ventilator-induced Lung Injury in Mice
